Type: peptide

Targets:
BB1 receptor [Nmbr] (antagonist; pIC50 5.0; rat; PMID 11463790)
BB2 receptor [Grpr] (antagonist, selective; pIC50 8.9; mouse; PMID 10231715, 11463790)

Ligand: JMV594